Fatty acid biosynthesis in Meyerozyma guilliermondii (strain ATCC 6260 / CBS 566 / DSM 6381 / JCM 1539 / NBRC 10279 / NRRL Y-324) (Yeast) (Candida guilliermondii)

Class: Lipid metabolism

Member: Very-long-chain 3-oxoacyl-CoA reductase, gene PGUG_04787, UniProt A5DND6, EC 1.1.1.330
  a very-long-chain (3R)-3-hydroxyacyl-CoA + NADP(+) = a very-long-chain 3-oxoacyl-CoA + NADPH + H(+) [RHEA:48680]
  Location: Endoplasmic reticulum membrane; Single-pass membrane protein
  Function: Component of the microsomal membrane bound fatty acid elongation system, which produces the 26-carbon very long-chain fatty acids (VLCFA) from palmitate. Catalyzes the reduction of the 3-ketoacyl-CoA intermediate that is formed in each cycle of fatty acid elongation. VLCFAs serve as precursors for ceramide and sphingolipids.
  Evidence for the pathway: by similarity
